Organism: Thermosipho melanesiensis (strain DSM 12029 / CIP 104789 / BI429)

Member: Glycogen synthase, gene glgA (Tmel_0077), UniProt A6LJ53, EC 2.4.1.21
  [(1->4)-alpha-D-glucosyl](n) + ADP-alpha-D-glucose = [(1->4)-alpha-D-glucosyl](n+1) + ADP + H(+) [RHEA:18189]
  Function: Synthesizes alpha-1,4-glucan chains using ADP-glucose.
  Evidence for the pathway: by sequence model
Member: Glucose-1-phosphate adenylyltransferase, gene glgC (Tmel_0241), UniProt A6LJL4, EC 2.7.7.27
  alpha-D-glucose 1-phosphate + ATP + H(+) = ADP-alpha-D-glucose + diphosphate [RHEA:12120]
  Function: Involved in the biosynthesis of ADP-glucose, a building block required for the elongation reactions to produce glycogen. Catalyzes the reaction between ATP and alpha-D-glucose 1-phosphate (G1P) to produce pyrophosphate and ADP-Glc.
  Evidence for the pathway: by sequence model

Pathway: glycogen biosynthesis (glycan biosynthesis) in Thermosipho melanesiensis (strain DSM 12029 / CIP 104789 / BI429).
